Organism: Arabidopsis thaliana

Ligands in cell-cell communication lists:
PAP3 (Purple acid phosphatase 3): listed by PlantPhoneDB; from IntAct

Receptor: AT2G28960